Pathway figure: XPC: Implications in cancer and oxidative DNA damage
Paper: The role of XPC: Implications in cancer and oxidative DNA damage. Joost P.M. Melis, et al. Mutat Res. ;728(3):107-117. PMC3203325, Figure 2
Possible Homo sapiens genes, matched automatically to the figure's text: XPC, DDB2, POLE, POLK, PCNA, XRCC1, LIG3, ERCC1

Caption: Schematic overview of the Nucleotide Excision Repair (NER) pathway. Damaged DNA is recognized by either initial factors of the Global Genome Repair (a.o. Xpc) or Transcription Coupled Repair (CSA and CSB), which constitute the two different repair pathways in NER. After DNA damage recognition the repair route progresses along the same way. After helix unwinding and verification of the damage incisions are made to remove the faulty stretch of DNA. Finally, DNA synthesis and subsequent ligation reproduce the correct DNA sequence.
